fluoroacetate degradation (MetaCyc pathway; reactions matched in BKMS-react)

1. monofluoroacetate + H2O = glycolate + HF
   enzyme: haloacetate dehalogenase (EC 3.8.1.3)
   note: natural substrates
   ids: KEGG R02857; MetaCyc RXN-11761; BRENDA BS141611
Gene names in square brackets are Swiss-Prot proteins with that EC number.